Curated chemical-gene interactions, Comparative Toxicogenomics Database
Organism: Sus scrofa

Effects on cell and tissue processes:
- [deoxynivalenol affects regulation of cellular metabolic process] which results in increased abundance of the compound, in Intestinal Mucosa, Cell Line (PMID 35307453)

Compound: gamma-glutamylvaline (MeSH C482621)
